uPA-uPAR-vitronectin complex
Organism: Homo sapiens
Complex Portal accession: CPX-501
Also called: uPA-uPAR-Vitronectin complex; AFT-urokinase receptor-vitronectin complex
Assembly: Heterotrimer

Links proteolytic degradation of the extracellular matrix to integrin-mediated adhesion. The formation of this complex results in altered cell adhesion, migration, survival and proliferation. Components of the plasminogen activation system including urokinase plasminogen activator uPA (PLAU) and its cell surface receptor uPAR (PLAUR) have been implicated in a wide variety of biological processes related to tissue homoeostasis. The high affinity binding of uPA regulates the binding of uPAR to matrix-embedded vitronectin. Activated uPA cleaves the zymogen plasminogen, generating the protease plasmin. uPA and plasmin induces a potent negative feedback on cell adhesion through specific cleavage of the RGD motif in vitronectin. Cleavage of vitronectin by uPA requires concomitant binding of both uPA and vitronectin to uPAR.

Properties: uPAR binds simultaneously to uPA and the somatomedin B domain (SMB) of vitronectin. uPA binding to uPAR is mediated by a 25-residue beta-turn growth factor-like (EGF) domain that is ensconced in a large hydrophobic cavity lined with several residues that contribute more than an order of magnitude to the binding. SMB binds to the outer side of the receptor. The uPAR-uPA interaction is a tight, approximately 1 nM, and long-lived complex that occurs over a large protein-protein interface of more than 1,000 A2. In contrast, the uPAR-VTN interaction occurs over a smaller interface of 75 A2. The binding of the SMB domain is a transient interaction with micromolar affinity that is uPA-dependent despite the lack of direct interaction between uPA and VTN. Studies have shown that VTN binds to uPAR but only in the presence of uPA suggesting a potential allosteric mechanism.

Gene Ontology: protein complex involved in cell-matrix adhesion (GO:0098637); regulation of cell adhesion (GO:0030155)

Components:
PLAU (Urokinase-type plasminogen activator, UniProt P00749), 1 copy
VTN (Vitronectin, UniProt P04004), 1 copy
PLAUR (Urokinase plasminogen activator surface receptor, UniProt Q03405), 1 copy

EC: 3.4.21.73
PDB structures: 3bt2, 3u73, 4k24, 2i9b
Evidence: physical interaction evidence used in manual assertion (ECO:0000353); wwpdb:3bt1
References: PMID 18376415, PMID 10722842, PMID 24465541